Organism: Homo sapiens
Source: HGNC, mainclass

Members (2):
IMPDH1, IMPDH2

Category: Inosine monophosphate dehydrogenase family